Type: complex
Organism: Homo sapiens

Targets:
[this complex] represses the expression of SYN1 by transcriptional regulation. PMID 12032298

Regulator: BHC complex
Identifier: SIGNOR-C353
Members: KDM1A, HDAC1, HDAC2, PHF21A, HMG20B, RCOR1